Pathway figure: Sphingolipid biosynthetic pathway, showing enzymes (in red) that Halisphingosines A and B could be substrate
Paper: Sphingosines Derived from Marine Sponge as Potential Multi-Target Drug Related to Disorders in Cancer Development. Renata Biegelmeyer, et al. Mar Drugs. 2015 Sep;13(9):5552-5563. PMC4584339, F2
